# GABA-A (a6-b1-g2) receptor
Type: complex
Organism: Homo sapiens
Identifier: SIGNOR-C334
Members: GABRB1, GABRG2, GABRA6

Targets:
GABA-A (a6-b1-g2) receptor (complex) down-regulates CRHR1 (indirect). PMID 33536967
GABA-A (a6-b1-g2) receptor (complex) down-regulates CRHR2 (indirect). PMID 33536967
GABA-A (a6-b1-g2) receptor (complex) down-regulates Excitatory_synaptic_transmission (phenotype) (indirect). PMID 18790874
GABA-A (a6-b1-g2) receptor (complex) up-regulates the quantity of chloride (small molecule) by relocalization. PMID 18790874